microRNA: hsa-miR-1291
Species: Mus musculus
Database: miRTarBase
Content: experimentally tested microRNA to target interactions; genes are those of the organism named

Weak evidence from HITS-CLIP聽, PMID 24038734 (1):
Txlna
